MNXR165663: cypemycin N-terminal methyltransferase

Reaction: N-terminal L-alanyl-[cypemycin] (MNXM1091326) + 2 S-adenosyl-L-methionine (MNXM1363767) = N-terminal N,N-dimethyl-L-alanyl-[cypemycin] (MNXM1091327) + 2 S-adenosyl-L-homocysteine (MNXM1102167)
Not balanced or not checked.
Compounds:
- N-terminal L-alanyl-[cypemycin] (MNXM1091326; rheaG:9849)
- S-adenosyl-L-methionine (MNXM1363767; chebi:59789), C15H23N6O5S, charge 1, SMILES C[S+](CC[C@H]([NH3+])C(=O)[O-])C[C@H]1O[C@@H](N2C=NC3=C2N=CN=C3N)[C@H](O)[C@@H]1O
- N-terminal N,N-dimethyl-L-alanyl-[cypemycin] (MNXM1091327; rheaG:9850)
- S-adenosyl-L-homocysteine (MNXM1102167; chebi:57856), C14H20N6O5S, charge 0, SMILES NC1=NC=NC2=C1N=CN2[C@@H]1O[C@H](CSCC[C@H]([NH3+])C(=O)[O-])[C@@H](O)[C@H]1O
EC numbers: 2.1.1.301 (cypemycin N-terminal methyltransferase)

The same reaction in each source database:
- Rhea 14393: N-terminal L-alanyl-[cypemycin] + 2 S-adenosyl-L-methionine = N-terminal N,N-dimethyl-L-alanyl-[cypemycin] + 2 S-adenosyl-L-homocysteine + 3 H(+)
